KLF7
Type: protein
Organism: Homo sapiens
Identifier: O75840
Protein name: Krueppel-like factor 7

Curated causal relations that act on it:
1. FBXO38 (F-box only protein 38) up-regulates the activity of KLF7 by binding.
  Evidence (PMID 14729953; Chlorocebus aethiops, COS cell): Interaction between MoKA and KLF7 was confirmed by the in vitro glutathione S-transferase pull-down assay and by coimmunoprecipitation of the proteins overexpressed in mammalian cells. Functional assays documented that MoKA is a KLF7 coactivator